Subunit: WDR26
Organism: Homo sapiens

Complexes listed under this subunit:
- YPEL5, WDR26 x2 [PDB; PDB:8qbn]
- WDR26 x2, NMNAT1 x6 [PDB; PDB:8qe8]